TALDO1 (Homo sapiens): relations recorded in PANTHER
These relations were computed from reaction records, so a cited paper may support only one of the underlying steps.

TALDO1 catalyses a step that follows the step catalysed by TKT [PMID 8300619, 8419340, 9357955, 10869557, 11283793, 15877206 and 4 more].
TALDO1 catalyses a step that precedes the step catalysed by TKT [PMID 8300619, 8419340, 9357955, 10869557, 11283793].